Relations of Homo sapiens SNORA13 in Comparative Toxicogenomics Database, through Pathway Commons

SNORA13 is affected by Lactic Acid [PMID 30851411]; O-methyleugenol [PMID 32234424]; doxorubicin [PMID 29803840]; leflunomide [PMID 28988120]; nickel sulfate [PMID 22714537]; valproic acid [PMID 29154799]; versicolorin A [PMID 32106047].